Acetylcysteine (part 10 of 23)
Homo sapiens, Comparative Toxicogenomics Database, MeSH D000111

- Acetylcysteine inhibits the reaction [[sulforaphane co-treated with Arsenic Trioxide] results in increased cleavage of PARP1 protein] (PMID 22922937)
- Acetylcysteine inhibits the reaction [[Sulindac co-treated with Arsenic Trioxide] results in increased cleavage of PARP1 protein] (PMID 18281123)
- Acetylcysteine inhibits the reaction [tert-Butylhydroperoxide results in increased cleavage of PARP1 protein] (PMID 29111459)
- Acetylcysteine inhibits the reaction [thymoquinone results in increased cleavage of PARP1 protein] (PMID 34627931)
- Acetylcysteine inhibits the reaction [thymoquinone results in increased expression of PARP1 protein modified form] (PMID 31433961)
- Acetylcysteine inhibits the reaction [[TNFSF10 protein co-treated with gingerol] results in increased cleavage of PARP1 protein] (PMID 25034532)
- Acetylcysteine inhibits the reaction [[TNFSF10 protein co-treated with tanshinone] results in increased cleavage of PARP1 protein] (PMID 26203587)
- Acetylcysteine inhibits the reaction [TNFSF10 protein results in increased expression of PARP1 protein modified form] (PMID 23711929)
- Acetylcysteine inhibits the reaction [tomentosin results in increased cleavage of PARP1 protein] (PMID 30917517)
- Acetylcysteine inhibits the reaction [Tosylphenylalanyl Chloromethyl Ketone results in increased cleavage of PARP1 protein] (PMID 19679660)
- Acetylcysteine inhibits the reaction [[Verapamil co-treated with gambogic acid] results in increased cleavage of PARP1 protein] (PMID 24373880)
- Acetylcysteine inhibits the reaction [wedelolactone results in increased cleavage of PARP1 protein] (PMID 22733624)
- Acetylcysteine promotes the reaction [dihydromyricetin results in increased cleavage of PARP1 protein] (PMID 27539140)
- Acetylcysteine results in decreased susceptibility to [1-(3',4',5'-trimethoxyphenyl)-3-(3'',4''-dimethoxy-2'-hydroxyphenyl)propane results in increased cleavage of PARP1 protein] (PMID 20674558)
- [Acetylcysteine results in increased susceptibility to 8-((4-chlorophenyl)thio)cyclic-3',5'-AMP] which results in increased cleavage of PARP1 protein (PMID 38042493)
- [Glucose deficiency co-treated with Acetylcysteine] results in increased cleavage of PARP1 protein (PMID 17309078)
- Acetylcysteine inhibits the reaction [Dopamine results in decreased expression of PCMT1 mRNA] (PMID 24631677)
- Acetylcysteine inhibits the reaction [Dopamine results in decreased expression of PCMT1 protein] (PMID 24631677)
- Acetylcysteine inhibits the reaction [chromium hexavalent ion results in decreased expression of PDCD4 mRNA] (PMID 27323401)
- Acetylcysteine inhibits the reaction [hesperetin results in decreased expression of PDCD6IP protein] (PMID 37487865)
- Acetylcysteine inhibits the reaction [Cadmium Chloride results in decreased expression of PDGFB protein] (PMID 26138014)
- Acetylcysteine inhibits the reaction [Copper Sulfate results in increased expression of PDGFRB mRNA] (PMID 23392711)
- Acetylcysteine inhibits the reaction [Copper Sulfate results in increased expression of PDGFRB protein] (PMID 23392711)
- Buthionine Sulfoximine inhibits the reaction [Acetylcysteine inhibits the reaction [Copper Sulfate results in increased expression of PDGFRB mRNA]] (PMID 23392711)
- Buthionine Sulfoximine inhibits the reaction [Acetylcysteine inhibits the reaction [Copper Sulfate results in increased expression of PDGFRB protein]] (PMID 23392711)
- Acetylcysteine inhibits the reaction [epigallocatechin gallate results in decreased expression of PDHA1 mRNA] (PMID 31857147)
- Acetylcysteine inhibits the reaction [epigallocatechin gallate results in decreased expression of PDHA1 protein] (PMID 31857147)
- Acetylcysteine inhibits the reaction [2,3',4,4',5-pentachlorobiphenyl results in increased expression of PDK1 mRNA] (PMID 30821169, 31251971)
- Acetylcysteine inhibits the reaction [2,4,5,2',4',5'-hexachlorobiphenyl results in increased expression of PDK1 mRNA] (PMID 30821169)
- Acetylcysteine inhibits the reaction [3,4,5,3',4'-pentachlorobiphenyl results in increased expression of PDK1 mRNA] (PMID 30821169)
- Acetylcysteine inhibits the reaction [Curcumin results in increased phosphorylation of PDK1 protein] (PMID 17171638)
- Acetylcysteine inhibits the reaction [DDT results in increased expression of PDK1 mRNA] (PMID 31724279)
- Acetylcysteine inhibits the reaction [sodium arsenite results in increased phosphorylation of PDK1 protein] (PMID 39490166)
- Acetylcysteine inhibits the reaction [SOD2 protein affects the expression of PGR mRNA] (PMID 18829485)
- Acetylcysteine inhibits the reaction [2',4'-dihydroxy-6'-methoxy-3',5'-dimethylchalcone results in decreased phosphorylation of PIK3R1 protein] (PMID 38521250)
- Acetylcysteine inhibits the reaction [Deuterium Oxide results in decreased phosphorylation of PIK3R1 protein] (PMID 37751786)
- Acetylcysteine promotes the reaction [PIK3R1 protein modified form inhibits the reaction [butylphen results in increased abundance of Reactive Oxygen Species]] (PMID 28836394)
- Acetylcysteine promotes the reaction [PIK3R1 protein modified form inhibits the reaction [butylphen results in increased expression of TNF protein]] (PMID 28836394)
- Acetylcysteine promotes the reaction [PIK3R1 protein modified form inhibits the reaction [hydroquinone results in increased abundance of Reactive Oxygen Species]] (PMID 28836394)
- Acetylcysteine promotes the reaction [PIK3R1 protein modified form inhibits the reaction [hydroquinone results in increased expression of TNF protein]] (PMID 28836394)
- Acetylcysteine inhibits the reaction [[mono-(2-ethylhexyl)phthalate co-treated with Carbonyl Cyanide m-Chlorophenyl Hydrazone] results in increased expression of PINK1 protein] (PMID 33161305)
- Acetylcysteine inhibits the reaction [quinone results in increased expression of PINK1 protein] (PMID 29567065)
- Acetylcysteine inhibits the reaction [2,3',4,4',5-pentachlorobiphenyl results in increased expression of PKM mRNA] (PMID 31251971)
- Acetylcysteine inhibits the reaction [2,3',4,4',5-pentachlorobiphenyl results in increased expression of PKM protein] (PMID 30821169)
- Acetylcysteine inhibits the reaction [2,4,5,2',4',5'-hexachlorobiphenyl results in increased expression of PKM protein] (PMID 30821169)
- Acetylcysteine inhibits the reaction [3,4,5,3',4'-pentachlorobiphenyl results in increased expression of PKM mRNA] (PMID 28284859)
- Acetylcysteine inhibits the reaction [3,4,5,3',4'-pentachlorobiphenyl results in increased expression of PKM protein] (PMID 28284859, 30821169)
- Acetylcysteine inhibits the reaction [DDT results in increased expression of and affects the localization of PKM protein alternative form] (PMID 31724279)
- Acetylcysteine inhibits the reaction [DDT results in increased expression of PKM mRNA alternative form] (PMID 31724279)
- Acetylcysteine inhibits the reaction [icaritin results in decreased expression of PKM protein] (PMID 38431053)
- Acetylcysteine inhibits the reaction [Arsenic Trioxide results in decreased secretion of PLAU protein] (PMID 15962302)
- Acetylcysteine inhibits the reaction [Nicotine results in increased expression of PLAUR mRNA] (PMID 22261521)
- Acetylcysteine inhibits the reaction [PLD1 protein promotes the reaction [cobaltous chloride results in increased expression of PTGS2 protein]] (PMID 17640750)
- Acetylcysteine inhibits the reaction [PLD2 protein promotes the reaction [cobaltous chloride results in increased expression of PTGS2 protein]] (PMID 17640750)
- Acetylcysteine inhibits the reaction [2-xylene results in increased expression of PMAIP1 mRNA] (PMID 21144877)
- Acetylcysteine inhibits the reaction [Benzene results in increased expression of PMAIP1 mRNA] (PMID 21144877)
- Acetylcysteine inhibits the reaction [elesclomol results in increased expression of PMAIP1 mRNA] (PMID 18723479)
- Acetylcysteine inhibits the reaction [Toluene results in increased expression of PMAIP1 mRNA] (PMID 21144877)
- Acetylcysteine inhibits the reaction [iron(II)-ascorbic acid complex results in increased expression of PON2 protein] (PMID 17916643)
- Acetylcysteine inhibits the reaction [decabromobiphenyl ether results in decreased expression of POU5F1 protein] (PMID 26206603)
- Acetylcysteine inhibits the reaction [ovatodiolide results in decreased expression of POU5F1 protein] (PMID 39276908)
- Acetylcysteine inhibits the reaction [Particulate Matter results in decreased expression of POU5F1 protein] (PMID 32745510)
- Acetylcysteine inhibits the reaction [[[15-deoxyprostaglandin J2 results in increased activity of PPARG protein] which results in decreased expression of SOD2 protein] which results in increased abundance of Reactive Oxygen Species] (PMID 23964924)
- Acetylcysteine inhibits the reaction [Arsenic Trioxide results in increased expression of and results in decreased phosphorylation of PPARG protein] (PMID 38781725)
- Acetylcysteine inhibits the reaction [Tetradecanoylphorbol Acetate results in increased expression of PPARG protein] (PMID 16945329)
- Acetylcysteine inhibits the reaction [Arsenic Trioxide results in decreased expression of PPARGC1A protein] (PMID 38781725)
- Acetylcysteine inhibits the reaction [Flavonoids results in increased expression of PPARGC1A protein] (PMID 23063593)
- Acetylcysteine inhibits the reaction [Polystyrenes analog results in decreased expression of PPARGC1A protein] (PMID 37084995)
- Acetylcysteine promotes the reaction [Cadmium Chloride results in decreased secretion of PPBP protein] (PMID 26138014)
- Acetylcysteine inhibits the reaction [TGFB1 protein results in decreased expression of PPM1A protein] (PMID 39197814)
- Acetylcysteine inhibits the reaction [arsenite promotes the reaction [TARDBP protein binds to PPP1R15A protein]] (PMID 29109149)
- Acetylcysteine inhibits the reaction [Cadmium Chloride results in decreased methylation of and results in increased phosphorylation of PPP2CA protein] (PMID 18703135)
- Acetylcysteine inhibits the reaction [Cadmium Chloride results in decreased expression of PPP2R1B protein] (PMID 18703135)
- Acetylcysteine inhibits the reaction [Cadmium Chloride results in decreased expression of PPP5C protein] (PMID 18703135)
- Acetylcysteine inhibits the reaction [1,12-benzoperylene results in increased expression of PRDX1 mRNA] (PMID 39701484)
- Acetylcysteine inhibits the reaction [[frenolicin B results in decreased activity of PRDX1 protein] which results in increased abundance of Reactive Oxygen Species] (PMID 30661989)
- Acetylcysteine inhibits the reaction [indole-3-carbinol results in decreased expression of PRDX1 protein] (PMID 33118390)
- Acetylcysteine inhibits the reaction [Thiostrepton affects the expression of PRDX3 protein modified form] (PMID 22761781)
- Acetylcysteine inhibits the reaction [Cadmium Chloride results in decreased phosphorylation of PRKAA1 protein] (PMID 21195169)
- Acetylcysteine inhibits the reaction [cobaltous chloride results in increased phosphorylation of PRKAA1 protein] (PMID 24386346)
- Acetylcysteine inhibits the reaction [dorsomorphin results in decreased expression of PRKAA1 mRNA] (PMID 31900833)
- Acetylcysteine inhibits the reaction [Quercetin results in increased phosphorylation of and results in increased activity of PRKAA1 protein] (PMID 19293639)
- Acetylcysteine inhibits the reaction [Quercetin results in increased phosphorylation of PRKAA1 protein] (PMID 20083342, 24535669)
- Acetylcysteine inhibits the reaction [Tetrachlorodibenzodioxin results in increased expression of and results in increased phosphorylation of PRKAA1 protein] (PMID 36534932)
- Acetylcysteine inhibits the reaction [Curcumin results in increased phosphorylation of PRKCD protein] (PMID 17171638)
- Acetylcysteine inhibits the reaction [Ursodeoxycholic Acid results in increased localization of PRKCD protein] (PMID 21362627)
- Acetylcysteine inhibits the reaction [usnic acid results in increased expression of PRKDC protein] (PMID 31715134)
- Acetylcysteine inhibits the reaction [[mono-(2-ethylhexyl)phthalate co-treated with Carbonyl Cyanide m-Chlorophenyl Hydrazone] affects the localization of and results in increased ubiquitination of PRKN protein] (PMID 33161305)
- Acetylcysteine inhibits the reaction [quinone results in increased expression of PRKN protein] (PMID 29567065)
- Acetylcysteine inhibits the reaction [elesclomol results in increased expression of PSME4 mRNA] (PMID 18723479)
- Acetylcysteine inhibits the reaction [Antimycin A results in increased expression of PTEN mRNA] (PMID 35430258)
- Acetylcysteine inhibits the reaction [Cadmium Chloride results in decreased expression of PTEN protein] (PMID 21195169)
- Acetylcysteine inhibits the reaction [sodium arsenite promotes the reaction [YTHDF2 protein binds to PTEN mRNA]] (PMID 39490166)
- Acetylcysteine inhibits the reaction [sodium arsenite results in decreased expression of and results in decreased activity of PTEN protein] (PMID 39490166)
- Acetylcysteine inhibits the reaction [sodium arsenite results in decreased expression of PTEN mRNA] (PMID 39490166)
- Acetylcysteine inhibits the reaction [sodium arsenite results in increased methylation of PTEN mRNA] (PMID 39490166)
- Acetylcysteine inhibits the reaction [2-aminodiphenyl results in increased expression of PTGS2 protein] (PMID 22288910)
- Acetylcysteine inhibits the reaction [[2-hydroxyestradiol co-treated with 4-hydroxyestradiol] results in increased expression of PTGS2 mRNA] (PMID 18480072)
- Acetylcysteine inhibits the reaction [acenaphthenequinone results in increased expression of PTGS2 protein] (PMID 17082565)
- Acetylcysteine inhibits the reaction [Antimony results in increased expression of PTGS2 protein] (PMID 38097005)
- Acetylcysteine inhibits the reaction [Arsenic Trioxide results in decreased expression of PTGS2 mRNA] (PMID 21540248)
- Acetylcysteine inhibits the reaction [Benzene results in increased expression of PTGS2 protein] (PMID 21801798)
- Acetylcysteine inhibits the reaction [bisphenol A promotes the reaction [Selenium deficiency results in increased expression of PTGS2 mRNA]] (PMID 37422542)
- Acetylcysteine inhibits the reaction [bisphenol A promotes the reaction [Selenium deficiency results in increased expression of PTGS2 protein]] (PMID 37422542)
- Acetylcysteine inhibits the reaction [bisphenol A results in increased expression of PTGS2 mRNA] (PMID 33437163)
- Acetylcysteine inhibits the reaction [bisphenol A results in increased expression of PTGS2 protein] (PMID 33437163)
- Acetylcysteine inhibits the reaction [Cadmium Chloride results in increased expression of PTGS2 protein] (PMID 31120230)
- Acetylcysteine inhibits the reaction [Chlorpyrifos results in increased expression of PTGS2 protein] (PMID 24793810)
- Acetylcysteine inhibits the reaction [cobaltous chloride affects the localization of PTGS2 protein] (PMID 21779360)
- Acetylcysteine inhibits the reaction [cobaltous chloride results in increased expression of PTGS2 protein] (PMID 21533553, 21779360)
- Acetylcysteine inhibits the reaction [dentinol results in increased expression of PTGS2 mRNA] (PMID 15576159)
- Acetylcysteine inhibits the reaction [Estradiol promotes the reaction [[2-hydroxyestradiol co-treated with 4-hydroxyestradiol] results in increased expression of PTGS2 mRNA]] (PMID 18480072)
- Acetylcysteine inhibits the reaction [[Formaldehyde co-treated with eugenol, zinc oxide dental cavity lining] results in increased expression of PTGS2 mRNA] (PMID 15934011)
- Acetylcysteine inhibits the reaction [Lipopolysaccharides results in increased expression of PTGS2 protein] (PMID 24967690)
- Acetylcysteine inhibits the reaction [manganese chloride results in increased expression of PTGS2 protein] (PMID 19084589)
- Acetylcysteine inhibits the reaction [Particulate Matter results in increased expression of PTGS2 mRNA] (PMID 28495310, 29753051)
- Acetylcysteine inhibits the reaction [Particulate Matter results in increased expression of PTGS2 protein] (PMID 28495310)
- Acetylcysteine inhibits the reaction [Silicon Dioxide results in increased expression of PTGS2 protein] (PMID 29894800)
- Acetylcysteine inhibits the reaction [sodium arsenite results in increased expression of PTGS2 protein] (PMID 24961358)
- Acetylcysteine inhibits the reaction [Styrene results in increased expression of PTGS2 protein] (PMID 21801798)
- Acetylcysteine inhibits the reaction [titanium dioxide results in increased expression of PTGS2 protein] (PMID 31068539)
- Acetylcysteine inhibits the reaction [Tobacco Smoke Pollution analog results in increased expression of PTGS2 mRNA] (PMID 17255567)
- Acetylcysteine inhibits the reaction [Toluene results in increased expression of PTGS2 protein] (PMID 21801798)
- Acetylcysteine inhibits the reaction [[Vehicle Emissions results in increased abundance of Particulate Matter] which results in increased expression of PTGS2 mRNA] (PMID 32525552)
- Acetylcysteine promotes the reaction [Particulate Matter results in increased expression of PTGS2 mRNA] (PMID 21703343)
- Acetylcysteine inhibits the reaction [Arsenic Trioxide promotes the reaction [Pamidronate results in decreased expression of and results in decreased activity of PTPN1 protein]] (PMID 32337366)
- Acetylcysteine inhibits the reaction [Arsenic Trioxide results in decreased expression of and results in decreased activity of PTPN1 protein] (PMID 32337366)
- Acetylcysteine inhibits the reaction [Pamidronate promotes the reaction [Arsenic Trioxide results in decreased expression of and results in decreased activity of PTPN1 protein]] (PMID 32337366)
- Acetylcysteine inhibits the reaction [Pamidronate results in decreased expression of and results in decreased activity of PTPN1 protein] (PMID 32337366)
- Acetylcysteine inhibits the reaction [Pyruvaldehyde results in increased expression of PTPN1 protein] (PMID 22917016)
- Acetylcysteine inhibits the reaction [2,3,5-trichloro-6-phenyl-(1,4)benzoquinone results in increased expression of PYCARD protein] (PMID 30977640)
- Acetylcysteine inhibits the reaction [Acrolein promotes the reaction [Lipopolysaccharides results in increased expression of PYCARD protein]] (PMID 36055550)
- Acetylcysteine inhibits the reaction [Acrolein results in increased expression of PYCARD protein] (PMID 36055550)
- Acetylcysteine inhibits the reaction [Chlorpyrifos results in increased expression of PYCARD protein] (PMID 26435000)
- Acetylcysteine inhibits the reaction [Ethanol results in increased expression of PYCARD protein] (PMID 26079697)
- Acetylcysteine inhibits the reaction [hydroquinone results in increased expression of PYCARD protein] (PMID 36646296)
- Acetylcysteine inhibits the reaction [Lipopolysaccharides results in increased expression of PYCARD protein] (PMID 34791735)
- Acetylcysteine inhibits the reaction [piperlongumine results in increased expression of PYCARD protein] (PMID 38242274)
- Quercetin promotes the reaction [Acetylcysteine inhibits the reaction [Lipopolysaccharides results in increased expression of PYCARD protein]] (PMID 34791735)
- Acetylcysteine inhibits the reaction [Acetaminophen results in increased expression of RAD1 mRNA] (PMID 33971260)
- Acetylcysteine inhibits the reaction [4-biphenylamine results in decreased expression of RAD18 protein] (PMID 32433928)
- Acetylcysteine inhibits the reaction [Acetaminophen results in increased expression of RAD51B mRNA] (PMID 33971260)
- Acetylcysteine inhibits the reaction [Antimycin A results in increased expression of RAD54L mRNA] (PMID 35430258)
- Acetylcysteine inhibits the reaction [Acetaminophen results in decreased expression of RAD9A mRNA] (PMID 33971260)
- Acetylcysteine inhibits the reaction [tubocapsenolide A results in increased degradation of RAF1 protein] (PMID 18442981)
- Acetylcysteine inhibits the reaction [5-nitroso-8-quinolinol results in decreased expression of RB1 protein modified form] (PMID 16497787)
- Acetylcysteine inhibits the reaction [Doxorubicin results in decreased phosphorylation of RB1 protein] (PMID 22927544)
- Acetylcysteine inhibits the reaction [Levamisole results in decreased expression of RB1 protein] (PMID 11139434)
- Acetylcysteine inhibits the reaction [Norepinephrine affects the localization of REL protein] (PMID 23114885)
- Acetylcysteine affects the localization of and results in increased activity of RELA protein (PMID 19176594)
- Acetylcysteine affects the reaction [[manganese chloride results in increased abundance of Manganese] which affects the localization of RELA protein] (PMID 34310962)
- [Acetylcysteine co-treated with oenothein B] results in decreased phosphorylation of RELA protein (PMID 30452899)
- [Acetylcysteine co-treated with TNF protein] results in decreased activity of RELA protein (PMID 19176594)
- Acetylcysteine inhibits the reaction [2,3,5-trichloro-6-phenyl-(1,4)benzoquinone results in increased phosphorylation of RELA protein] (PMID 35349355)
- Acetylcysteine inhibits the reaction [2'-(4-chlorophenyl)-3-(4-chlorophenylidene)-5,10-dimethyl-12-methylene-decahydro-1,2-(1',3'-dioxocyclopenta(c))azuleno(4,5-b)furan-4,11-dione affects the localization of RELA protein] (PMID 21741372)
- Acetylcysteine inhibits the reaction [2'-(4-chlorophenyl)-3-(4-chlorophenylidene)-5,10-dimethyl-12-methylene-decahydro-1,2-(1',3'-dioxocyclopenta(c))azuleno(4,5-b)furan-4,11-dione results in decreased expression of RELA protein] (PMID 21741372)
- Acetylcysteine inhibits the reaction [acenaphthenequinone results in increased expression of RELA protein] (PMID 17925309)
- Acetylcysteine inhibits the reaction [Acrolein promotes the reaction [Lipopolysaccharides results in increased phosphorylation of RELA protein]] (PMID 36055550)
- Acetylcysteine inhibits the reaction [Acrolein results in increased phosphorylation of RELA protein] (PMID 36055550)
- Acetylcysteine inhibits the reaction [Arsenic Trioxide affects the localization of RELA protein] (PMID 25972196, 28115242)
- Acetylcysteine inhibits the reaction [benzyloxycarbonylleucyl-leucyl-leucine aldehyde results in increased activity of RELA protein] (PMID 18457675)
- Acetylcysteine inhibits the reaction [[Cadmium Chloride results in increased abundance of Cadmium] which results in increased phosphorylation of RELA protein] (PMID 34510229)
- Acetylcysteine inhibits the reaction [Cadmium Chloride results in increased phosphorylation of RELA protein] (PMID 35122928)
- Acetylcysteine inhibits the reaction [Chloroquine results in increased activity of RELA protein] (PMID 15139008)
- Acetylcysteine inhibits the reaction [chrysin results in increased activity of RELA protein] (PMID 18457675)
- Acetylcysteine inhibits the reaction [cobaltous chloride results in increased phosphorylation of RELA protein] (PMID 21533553)
- Acetylcysteine inhibits the reaction [cryptotanshinone affects the localization of RELA protein] (PMID 28600121)
- Acetylcysteine inhibits the reaction [Fenbendazole analog results in increased phosphorylation of RELA protein] (PMID 35569513)
- Acetylcysteine inhibits the reaction [Fenbendazole results in increased phosphorylation of RELA protein] (PMID 35569513)
- Acetylcysteine inhibits the reaction [hydroquinone results in increased phosphorylation of RELA protein] (PMID 36646296)
- Acetylcysteine inhibits the reaction [hydroxyethyl methacrylate affects the localization of and results in decreased activity of RELA protein] (PMID 19176594)
- Acetylcysteine inhibits the reaction [Imatinib Mesylate results in increased phosphorylation of RELA protein] (PMID 35190838)
- Acetylcysteine inhibits the reaction [Indican results in increased expression of RELA protein] (PMID 39105397)
- Acetylcysteine inhibits the reaction [Lipopolysaccharides promotes the reaction [Acrolein results in increased phosphorylation of RELA protein]] (PMID 36055550)
- Acetylcysteine inhibits the reaction [Lipopolysaccharides results in increased phosphorylation of RELA protein] (PMID 36055550)
- Acetylcysteine inhibits the reaction [mancozeb affects the localization of RELA protein] (PMID 27235710)
- Acetylcysteine inhibits the reaction [Nicotine results in increased expression of RELA protein] (PMID 34171359)
- Acetylcysteine inhibits the reaction [Nicotine results in increased phosphorylation of RELA protein] (PMID 34890707)
- Acetylcysteine inhibits the reaction [Norepinephrine affects the localization of RELA protein] (PMID 23114885)
- Acetylcysteine inhibits the reaction [ovatodiolide results in decreased phosphorylation of RELA protein] (PMID 39276908)
- Acetylcysteine inhibits the reaction [Particulate Matter affects the localization of RELA protein] (PMID 25876056)
- Acetylcysteine inhibits the reaction [Particulate Matter results in increased phosphorylation of RELA protein] (PMID 28495310, 29329563, 32687961)
- Acetylcysteine inhibits the reaction [saikosaponin D results in increased acetylation of RELA protein] (PMID 37393521)
- Acetylcysteine inhibits the reaction [sodium arsenite results in increased expression of RELA protein modified form] (PMID 24961358)
- Acetylcysteine inhibits the reaction [tert-butyl-2-(4,5-dihydrogen-4,4,5,5-tetramethyl-3-O-1H-imidazole-3-cationic-1-oxyl-2-pyrrolidine-1-carboxylic ester) affects the expression of RELA protein] (PMID 22704995)
- Acetylcysteine inhibits the reaction [titanium dioxide results in increased expression of RELA protein] (PMID 31068539)
- Acetylcysteine inhibits the reaction [TNF protein results in increased activity of RELA protein] (PMID 8760145)
- Acetylcysteine inhibits the reaction [3-monochloropropane-1, 2 diol ester results in increased expression of RIPK1 protein] (PMID 38408632)
- Acetylcysteine inhibits the reaction [bisphenol A promotes the reaction [Selenium deficiency results in increased expression of RIPK1 mRNA]] (PMID 37422542)
- Acetylcysteine inhibits the reaction [bisphenol A promotes the reaction [Selenium deficiency results in increased expression of RIPK1 protein]] (PMID 37422542)
- Acetylcysteine inhibits the reaction [3-monochloropropane-1, 2 diol ester results in increased expression of RIPK3 protein] (PMID 38408632)
- Acetylcysteine inhibits the reaction [bisphenol A promotes the reaction [Selenium deficiency results in increased expression of RIPK3 mRNA]] (PMID 37422542)
- Acetylcysteine inhibits the reaction [bisphenol A promotes the reaction [Selenium deficiency results in increased expression of RIPK3 protein]] (PMID 37422542)
- Acetylcysteine inhibits the reaction [Cadmium Chloride results in decreased expression of RUNX2 mRNA] (PMID 19017541)
- Acetylcysteine inhibits the reaction [SOD2 protein affects the expression of RXRA mRNA] (PMID 18829485)
- Acetylcysteine inhibits the reaction [elesclomol results in increased expression of SAT1 mRNA] (PMID 18723479)
- Acetylcysteine inhibits the reaction [tetrachlorobenzoquinone results in increased expression of SELE protein] (PMID 26901245)
- Acetylcysteine inhibits the reaction [cobaltous chloride results in decreased expression of SERPINH1 mRNA] (PMID 13679210)
- Acetylcysteine inhibits the reaction [cobaltous chloride results in decreased expression of SERPINH1 protein] (PMID 13679210)
- Acetylcysteine inhibits the reaction [Arsenic Trioxide results in increased expression of SESN2 mRNA] (PMID 29662624)
- Acetylcysteine inhibits the reaction [Arsenic Trioxide results in increased expression of SESN2 protein] (PMID 29662624)
- Acetylcysteine inhibits the reaction [erastin results in increased expression of SESN2 protein] (PMID 31323261)
- Acetylcysteine inhibits the reaction [Hemin results in increased expression of SESN2 protein] (PMID 31054940)
- Acetylcysteine inhibits the reaction [Quercetin results in increased expression of SESN2 protein] (PMID 24535669)
- Acetylcysteine inhibits the reaction [Silicon Dioxide results in decreased expression of SFTPA1 protein] (PMID 35689653)
- Acetylcysteine inhibits the reaction [Silicon Dioxide results in decreased expression of SFTPB protein] (PMID 35689653)
- Acetylcysteine inhibits the reaction [Hydrogen Peroxide results in increased expression of and results in increased phosphorylation of SHC1 protein] (PMID 33360347)
- Acetylcysteine inhibits the reaction [sodium arsenite results in increased expression of and results in increased phosphorylation of SHC1 protein] (PMID 33360347)
- Acetylcysteine inhibits the reaction [antimony trichloride results in decreased expression of SIRT1 mRNA] (PMID 30055241)
- Acetylcysteine inhibits the reaction [antimony trichloride results in decreased expression of SIRT1 protein] (PMID 30055241)
- Acetylcysteine inhibits the reaction [Glucose results in decreased expression of SIRT1 protein] (PMID 21031461)
- Acetylcysteine inhibits the reaction [Hydrogen Peroxide results in decreased expression of SIRT1 protein] (PMID 33360347)
- Acetylcysteine inhibits the reaction [sodium arsenite results in decreased expression of SIRT1 protein] (PMID 33360347)
- Acetylcysteine inhibits the reaction [Antimycin A results in increased expression of SIRT3 mRNA] (PMID 35430258)
- Acetylcysteine inhibits the reaction [oxophenylarsine results in decreased expression of SIRT3 protein] (PMID 38865859)
- Acetylcysteine inhibits the reaction [elesclomol results in increased expression of SLC19A2 mRNA] (PMID 18723479)
